Protein: PSEN1 (presenilin 1)
Organism: Homo sapiens
Source: PhosphoSitePlus regulatory sites
Protein type: Cell surface; EC 3.4.23.-; Membrane protein, integral; Membrane protein, multi-pass; Mitochondrial; Protease
UniProt: P49768

Modified sites with a known effect (11):
- T74 phosphorylation: EEEDEELtLKYGAKH | function: protein conformation | note: PS1 pathogenic conformational shift | PMID 28132667
- S313 phosphorylation: QRRVSKNsKYNAEST | domain Presenilin | function: protein conformation | note: PS1 pathogenic conformational shift | PMID 28132667
- S319 phosphorylation: NSKYNAEsTERESQD | domain Presenilin | function: protein stabilization; enzymatic activity, induced | PMID 18667537
- T320 phosphorylation: SKYNAEStERESQDT | domain Presenilin | function: protein stabilization; enzymatic activity, induced | PMID 18667537
- S346 phosphorylation: EWEAQRDsHLGPHRS | domain Presenilin | process: apoptosis, inhibited | note: Phosphorylation at S346 regulates the caspase-mediated cleavage of PS1 and inhibits progression of apoptosis. | PMID 14576165
- S353 phosphorylation: SHLGPHRsTPESRAA | domain Presenilin | function: molecular association, regulation; intracellular localization; protein conformation | process: cell growth, altered | protein binding: CTNNB1 (disrupted); CDH2 (disrupted); CTNNB1 (induced) | note: GSK3beta activation downregulates PI3K/Akt signaling probably by reducing the interaction of PSEN1 with N-cadherin (CDH2)/ beta catenin (CTNNB1); reduced interaction was observed in the constitutively active GSK3beta (S9A) mutant; stabilizes beta catenin by reducing its ubiquitination and turn-over | PMID 11104755; 17360711; 17389597
- T354 phosphorylation: HLGPHRStPESRAAV | domain Presenilin | function: protein stabilization; enzymatic activity, induced | note: Phosphorylation of site stabilizes the C-terminal fragment of PSEN1.; increases gamma-secretase activity | PMID 12056836; 20456003
- S357 phosphorylation: PHRSTPEsRAAVQEL | domain Presenilin | function: molecular association, regulation; intracellular localization; protein conformation | process: cell growth, altered | protein binding: CTNNB1 (disrupted); CDH2 (disrupted); CTNNB1 (induced) | note: GSK3beta activation downregulates PI3K/Akt signaling probably by reducing the interaction of PSEN1 with N-cadherin (CDH2)/ beta catenin (CTNNB1); reduced interaction was observed in the constitutively active GSK3beta (S9A) mutant; stabilizes beta catenin by reducing its ubiquitination and turn-over | PMID 11104755; 17360711; 17389597
- S365 phosphorylation: RAAVQELsSSILAGE | domain Presenilin | function: protein conformation | note: PS1 pathogenic conformational shift | PMID 28132667
- S366 phosphorylation: AAVQELSsSILAGED | domain Presenilin | function: protein conformation | note: PS1 pathogenic conformational shift | PMID 28132667
- S367 phosphorylation: AVQELSSsILAGEDP | domain Presenilin | function: protein conformation | note: PS1 pathogenic conformational shift | PMID 28132667
